Organism: Homo sapiens
Source: CollecTRI2
Regulator class: transcription cofactor
Content: signed links from curated resources and from text mining of abstracts (ExTRI2); counts in brackets are statements of an increase or a decrease

Activated targets (2):
- CDKN1A (cyclin dependent kinase inhibitor 1A): ExTRI2; PMID 23001567, 26695694
- KAT7 (lysine acetyltransferase 7): ExTRI2; PMID 23159946, 29382722

Repressed targets (3):
- AKT1 (AKT serine/threonine kinase 1): ExTRI2 (2 up, 2 down); PMID 23824745, 26695694
- BCL2 (BCL2 apoptosis regulator): ExTRI2; PMID 16046545, 26695694
- CTNNB1 (catenin beta 1): ExTRI2 (1 up, 1 down); PMID 26695694, 18806787, 23001567

Regulator: JADE1 (jade family PHD finger 1)
